Organisms with evidence: Glycine max, Cicer arietinum
Source: PlantCyc 17.0

Reactions in order:
1. UDP-α-D-glucose + daidzein => H+ + daidzin + UDP (EC 2.4.1.170)
   enzyme: isoflavone-7-O-glucosyltransferase [Cicer arietinum], gene not recorded
   follows step 4
2. daidzin + malonyl-CoA => malonyldaidzin + coenzyme A (EC 2.3.1.115)
   enzyme: isoflavone-7-O-glucoside-6"-O-malonyltransferase [Cicer arietinum], gene not recorded
   follows step 3
3. malonyldaidzin + H2O => H+ + malonate + daidzin
   enzyme: isoflavone-7-O-glucoside-6"-O-malonate malonylesterase [Cicer arietinum], gene not recorded; activated by citrate, D-isocitrate, succinate, (S)-malate; inhibited by p-hydroxymercuribenzoate, Hg2+
4. daidzin + H2O => daidzein + D-glucopyranose (EC 3.2.1.62)
   enzyme: isoflavone-7-O-glucoside β-glucosidase [Glycine max], gene not recorded; inhibited by Hg2+
   enzyme: isoflavone-7-O-glucoside β-glucosidase [Cicer arietinum], gene not recorded; inhibited by Hg2+
   follows step 1

Pathway name: daidzein conjugates interconversion

Identifier: PWY-2343
Pathway class: Isoflavonoid Phytoalexin Biosynthesis; Isoflavonoid Biosynthesis; Metabolite Interconversion
Linked pathways: daidzein -> isoflavonoid biosynthesis I
Expected taxonomic range: Fabaceae
References: PMID 6639051, 6497385, 11730862

Summary:
Malonyl glucosides have been frequently overlooked due to their lability and inadequate isolation procedures. Numerous N-and O-malonyl conjugates have been reported in different plant species, including isoflavones, isoflavanones and isoflavonoids but also xenobiotics, D-amino acids and the ethylene precursor 1-aminocyclopropane-1-carboxylic acid. The latter are considered to be detoxification products [PMID 6497385], whereas the former may serve as pools for the release of free aglycons. Released isoflavones can be either incorporated into the biosynthetic pathway of phytoalexins or act as phytoanticipins [PMID 11730862] The finding that isoflavone conjugates are sometimes constitutively present in considerable amounts in legumes, support such a possible role as preformed toxins (phytoanticipins). Glucosides and malonyl glucosides of isoflavones, such as biochanin A and formononetin and further metabolic derivatives (e.g. cicerin, medicarpin) are exclusively located in the vacuole and it has been speculated, that acylation of these compounds could precede and facilitate their transport through the tonoplast [PMID 6639051].
